Reaction: S-Adenosyl-L-methionine + 7-Methylxanthosine <-> S-Adenosyl-L-homocysteine + Theobromine (SABIO-RK)

Coffea arabica: theobromine synthase (EC 2.1.1.159).
  S-Adenosyl-L-methionine + 7-Methylxanthosine => Theobromine + S-Adenosyl-L-homocysteine; rate law Michaelis-Menten; recombinant; pH 8, 27 °C; concentration(7-Methylxanthosine) 1e-06 to 0.0005 M, concentration(S-Adenosyl-L-methionine) 5e-05 M, concentration(unknown compound) 0.2 mg/ml, Vmax 0.00065 mol s^-1 mol^-1, Km(7-Methylxanthosine) 0.000251 ± 2e-05 M
  S-Adenosyl-L-methionine + 7-Methylxanthosine => S-Adenosyl-L-homocysteine + Theobromine; rate law Michaelis-Menten; recombinant; pH 8, 27 °C; concentration(7-Methylxanthosine) 0.0005 M, concentration(unknown compound) 0.2 mg/ml, Km(S-Adenosyl-L-methionine) 1.4e-05 ± 1e-06 M, Vmax 0.0006333 mol s^-1 mol^-1, concentration(S-Adenosyl-L-methionine) 1e-06 to 5e-05 M
  S-Adenosyl-L-methionine + 7-Methylxanthosine => Theobromine + S-Adenosyl-L-homocysteine; rate law Michaelis-Menten; recombinant; pH 8, 27 °C; concentration(S-Adenosyl-L-methionine) 5e-05 M, Km(7-Methylxanthosine) 0.000148 ± 7e-06 M, concentration(unknown compound) 0.2 mg/ml, concentration(7-Methylxanthosine) 1e-06 to 0.0005 M
  7-Methylxanthosine + S-Adenosyl-L-methionine => Theobromine + S-Adenosyl-L-homocysteine; rate law Michaelis-Menten; recombinant; pH 8, 27 °C; concentration(7-Methylxanthosine) 0.0005 M, Km(S-Adenosyl-L-methionine) 1.2e-05 ± 2e-06 M, concentration(unknown compound) 0.2 mg/ml, concentration(S-Adenosyl-L-methionine) 1e-06 to 5e-05 M
Coffea arabica: caffeine synthase (EC 2.1.1.160).
  7-Methylxanthosine + S-Adenosyl-L-methionine => Theobromine + S-Adenosyl-L-homocysteine; rate law Michaelis-Menten; recombinant; pH 8, 27 °C; Vmax 2e-05 mol s^-1 mol^-1, concentration(S-Adenosyl-L-methionine) 5e-05 M, concentration(7-Methylxanthosine) 1e-06 to 0.0005 M, Km(7-Methylxanthosine) 0.000916 ± 1.8e-05 M, concentration(unknown compound) 0.2 mg/ml